CelR - Micrococcineae
Micrococcineae, RegPrecise 3

Biological process: Cellobiose utilization
Effector: Cellobiose
Regulator family: LacI
Regulator type: Transcription factor
Genomes: Arthrobacter aurescens TC1 (5 genes); Arthrobacter chlorophenolicus A6 (5 genes); Beutenbergia cavernae DSM 12333 (5 genes); Jonesia denitrificans DSM 20603 (5 genes)
Most common sites: GTCAGAGAGCGCTCTCTTGA, CTCAGAGAGCGCTCTCTCGC, TGGTGGGAGCGCTCCCGTCG, CGATGGGAGCGCTCCTAAAT, TGGTGAGAGCGCTCCCATGA, CCGTGAGAGCGCTCCCATGG

Regulated gene orthologs, most conserved first:
- cebE (Cellobiose specific ABC transporter, substrate-binding protein): 4 of 4 genomes (AAur_0088, Achl_0399, Bcav_2837, Jden_1882)
- cebF (Cellobiose specific ABC transporter, permease protein 1): 4 of 4 genomes (AAur_0087, Achl_0400, Bcav_2838, Jden_1881)
- cebG (Cellobiose specific ABC transporter, permease protein 2): 4 of 4 genomes (AAur_0086, Achl_0401, Bcav_2839, Jden_1880)
- bglC (Beta-glucosidase (EC 3.2.1.21)): 4 of 4 genomes (AAur_0085, Achl_0402, Bcav_2840, Jden_1879)
- celR (Cellobiose utilization transcriptional regulator CelR, LacI family): 4 of 4 genomes (AAur_0084, Achl_0403, Bcav_2841, Jden_1878)
